EC 3.6.1.44: oligosaccharide-diphosphodolichol diphosphatase

Other names: oligosaccharide-diphosphodolichol pyrophosphatase
Class: Hydrolases (EC 3.-.-.-) > Acting on acid anhydrides (EC 3.6.-.-) > In phosphorus-containing anhydrides (EC 3.6.1.-)
Reaction catalysed:
- a di-trans,poly-cis-dolichyl diphosphooligosaccharide + H2O = an oligosaccharide-(1->4)-N-acetyl-beta-D-glucosamine-(1->4)-N-acetyl-alpha-D-glucosamine 1-phosphate + a di-trans,poly-cis-dolichyl phosphate + 2 H(+)
Rhea reactions: a di-trans,poly-cis-dolichyl diphosphooligosaccharide + H2O = an oligosaccharide-(1->4)-N-acetyl-beta-D-glucosamine-(1->4)-N-acetyl-alpha-D-glucosamine 1-phosphate + a di-trans,poly-cis-dolichyl phosphate + 2 H(+) (RHEA:15205)
